LNX1 (Homo sapiens): relations recorded in Comparative Toxicogenomics Database
Pathway Commons computed the links between genes from records about chemicals. Many just mean that two genes share a chemical or a treatment in the cited papers.

LNX1 has its expression controlled by NOG [PMID 27188386]; PIK3CA [PMID 20453058]; TGFB1 [PMID 30165855].
LNX1 has its state changed by AQP7 [PMID 11972053, 32406909]; AQP9 [PMID 11972053, 19341753, 32406909]; AS3MT [PMID 28537708, 32406909]; CTSL [PMID 23968587, 32406909]; GSTO1 [PMID 16930657, 32406909]; PNP [PMID 12928150, 19248796, 32406909]; SLCO1B1 [PMID 16479312, 32406909].
LNX1 is affected by 17beta-estradiol [PMID 23019147, 30165855, 31614463]; Arsenic [PMID 25304211]; CGP 52608 [PMID 28238834]; Lactic Acid [PMID 30851411]; Licochalcone B [PMID 33647349]; afimoxifene [PMID 21233418]; aflatoxin B1 [PMID 27153756]; arsenite(3-) [PMID 23974009, 32406909]; avobenzone [PMID 31016361]; benzo[a]pyrene [PMID 27901495]; bisphenol A [PMID 31601247]; crocidolite asbestos [PMID 29523930]; dorsomorphin [PMID 27188386]; doxorubicin [PMID 29803840]; entinostat [PMID 26272509, 27188386]; estrogen [PMID 21233418]; fonofos [PMID 22847954]; lead diacetate [PMID 22839698]; lead(0) [PMID 28903495]; mercury dibromide [PMID 26272509, 27188386]; p-chloromercuribenzoic acid [PMID 26272509, 27188386]; panobinostat [PMID 26272509, 27188386]; parathion [PMID 22847954]; phenylmercury acetate [PMID 26272509, 27188386]; sodium arsenite [PMID 28595984].
LNX1 is affected by terbufos [PMID 22847954]; trichostatin A [PMID 24935251, 26272509, 27188386]; valproic acid [PMID 23179753, 24383497, 24935251, 26272509, 27188386]; zinc protoporphyrin [PMID 22839698].
LNX1 is in a complex with G3BP1; RORA.